Pathway figure: Schematic model for IL-37b against endothelial cell damage in Kawasaki disease
Paper: IL-37b alleviates endothelial cell apoptosis and inflammation in Kawasaki disease through IL-1R8 pathway. Chang Jia, et al. Cell Death Dis. 2021 Jun;12(6):575. PMC8174541, F8
Candidate Homo sapiens genes, from OCR of the figure and alias matching: SIGIRR, IL18R1, NFKB1, RELA, RELB, REL, NFKB2, EPHB2, MAPK1, MAPK3

Caption: IL-37b binds to IL-18α and IL-1R8, inhibits ERK and NFκB activation, and finally suppresses EC apoptosis and inflammation.
